Reaction: adenosine 5'-phosphosulfate + a reduced QmoABC electron-transfer protein complex = an oxidized QmoABC electron-transfer protein complex + sulfite + AMP
Not balanced or not checked.
Compounds:
- adenosine 5'-phosphosulfate (MNXM1103086; chebi:58243), C10H12N5O10PS, charge -2, SMILES NC1=NC=NC2=C1N=CN2[C@@H]1O[C@H](COP(=O)([O-])OS(=O)(=O)[O-])[C@@H](O)[C@H]1O
- a reduced QmoABC electron-transfer protein complex (MNXM1566594; metacycM:Reduced-QmoABC)
- an oxidized QmoABC electron-transfer protein complex (MNXM1566528; metacycM:Oxidized-QmoABC)
- sulfite (MNXM726339; chebi:17359), O3S, charge -2, SMILES O=S([O-])[O-]
- AMP (MNXM728294; chebi:456215), C10H12N5O7P, charge -2, SMILES NC1=NC=NC2=C1N=CN2[C@@H]1O[C@H](COP(=O)([O-])[O-])[C@@H](O)[C@H]1O

The same reaction in each source database:
- MetaCyc: sulfite + AMP + an oxidized QmoABC electron-transfer protein complex + 2 H+ <=> adenosine 5'-phosphosulfate + a reduced QmoABC electron-transfer protein complex

Names: adenylyl-sulfate reductase
EC numbers: 1.8.99.2 (adenylyl-sulfate reductase)
Source identifiers: MetaCyc ADENYLYLSULFATE-REDUCTASE-RXN
MetaNetX MNXR196493
